GHSR1a-TBXA2R complex
Homo sapiens, CORUM

The prostaglandin E2 receptor subtype EP3-I, prostacyclin (IP) receptors and thromboxane A2 (TP) receptors can oligomerize with ghrelin receptors and can decrease its cell surface expression. As a consequence, these vasoactive prostanoid receptors would be expected to attenuate cardiovascular and anti-inflammatory responses dependent on the constitutive activity of ghrelin receptors. EP3-I, IP and TP, decrease constitutive activation of phospholipase C by GHS-R1alpha (PMID: 18573679). The authors used the TXR alpha splice variant of TBXA2R in their experiments. GHSR is alternatively spliced, the splice variant in this complex is variant 1a.

Synonyms: GHSR1a-TXR alpha complex
Functions: G protein-coupled receptor signaling pathway; negative regulation of phospholipase C-activating G protein-coupled receptor signaling pathway
Cell line: HEK293 cells
Purification: anti tag coimmunoprecipitation; bioluminescence resonance energy transfer
Reference: PMID 18573679

Subunits (2):
- GHSR (growth hormone secretagogue receptor): Growth hormone secretagogue receptor type 1
- TBXA2R (thromboxane A2 receptor): Thromboxane A2 receptor
